PRR13 (proline rich 13)
Signalling relations curated in SPIKE. Organism: Homo sapiens.

- Interacts with: SDCBP2 (Y2H) [PMID 16189514, 17145710]; PPIA (Y2H) [PMID 16189514, 17145710]; RTN4 (Y2H) [PMID 16169070]; KLHL12 (Y2H) [PMID 16189514]; KRTAP4-12 (Y2H) [PMID 16189514, 17145710]; GPAA1 (Y2H) [PMID 16169070]